juvenile hormone III biosynthesis I

7 reactions in ModelSEED biochemistry, ordered through shared intermediates.

1. farnesyl diphosphate phosphatase (rxn22130): H2O + Farnesyldiphosphate => Phosphate + H+ + trans,trans-Farnesyl phosphate. EC 3.6.1.-, 3.6.1.68; dG'0 -6.7 +/- 1.5 kcal/mol (dGPredictor)
2. farnesyl monophosphate phosphatase (rxn22131): H2O + trans,trans-Farnesyl phosphate => Phosphate + 2-trans,6-trans-Farnesol. EC 3.1.3.-; dG'0 -3.6 +/- 0.3 kcal/mol (eQuilibrator)
3. 2-trans,6-trans-farnesol:NADP+ 1-oxidoreductase (rxn02337): NADP + 2-trans,6-trans-Farnesol <=> NADPH + H+ + 2-trans,6-trans-Farnesal. EC 1.1.1.216; dG'0 6.9 +/- 0.3 kcal/mol (eQuilibrator)
4. RXN-11619.c (rxn19111): H2O + NAD + 2-trans,6-trans-Farnesal => NADH + 2 H+ + Farnesoic acid. EC 1.2.1.3, 1.2.1.94; dG'0 -8.6 +/- 0.4 kcal/mol (eQuilibrator)
5. RXN-11587.c (rxn21970): S-Adenosyl-L-methionine + Farnesoic acid <=> S-Adenosyl-homocysteine + Methyl farnesoate. EC 2.1.1.-, 2.1.1.325
6. R08148 (rxn11534): NADPH + O2 + H+ + Methyl farnesoate => H2O + NADP + Juvenile hormone III. EC 1.14.13.-
7. unnamed reaction (rxn43729): O2 + Methyl farnesoate + Reduced flavin <=> H2O + H+ + Juvenile hormone III + Flavin. EC 1.14.14.127

Classes: juvenile hormone III biosynthesis; Sesquiterpenoid Biosynthesis; Hormone Biosynthesis; Terpenoid Biosynthesis; Secondary Metabolite Biosynthesis